Pathway: dUMP biosynthesis
Organism: Candida albicans (strain SC5314 / ATCC MYA-2876) (Yeast)

Class: Pyrimidine metabolism

Sub-pathway: dUMP from dCTP (dUTP route)
Step 2 of 2: Deoxyuridine 5'-triphosphate nucleotidohydrolase, gene DUT1 (CAALFM_C101330CA), UniProt P0CY19, EC 3.6.1.23
  dUTP + H2O => dUMP + diphosphate + H(+) [RHEA:10248]
  Cofactors: Mg(2+)
  Function: Involved in nucleotide metabolism via production of dUMP, the immediate precursor of thymidine nucleotides, and decreases the intracellular concentration of dUTP so that uracil cannot be incorporated into DNA.
